Pathway: L-arginine degradation via ADI pathway
Organism: Limosilactobacillus reuteri (strain DSM 20016) (Lactobacillus reuteri)

Class: Amino-acid degradation

Sub-pathway: carbamoyl phosphate from L-arginine
Step 1 of 2: Arginine deiminase, gene arcA (Lreu_0445), UniProt A5VIN9, EC 3.5.3.6
  L-arginine + H2O = L-citrulline + NH4(+) [RHEA:19597]
  Location: Cytoplasm
  Evidence for the pathway: by sequence model
Step 2 of 2: Ornithine carbamoyltransferase, gene arcB (Lreu_0425), UniProt A5VIM0, EC 2.1.3.3
  carbamoyl phosphate + L-ornithine = L-citrulline + phosphate + H(+) [RHEA:19513]
  Location: Cytoplasm
  Function: Reversibly catalyzes the transfer of the carbamoyl group from carbamoyl phosphate (CP) to the N(epsilon) atom of ornithine (ORN) to produce L-citrulline.
  Evidence for the pathway: by sequence model
